Pyruvate fermentation to lactate in Streptococcus pyogenes serotype M4 (strain MGAS10750)

Class: Fermentation

Sub-pathway: (S)-lactate from pyruvate
Step 1 of 1: L-lactate dehydrogenase, gene ldh (MGAS10750_Spy1022), UniProt Q1J6L1, EC 1.1.1.27
  (S)-lactate + NAD(+) = pyruvate + NADH + H(+) [RHEA:23444]
  Regulation: Allosterically activated by fructose 1,6-bisphosphate (FBP).
  Location: Cytoplasm
  Evidence for the pathway: by sequence model
